SEIZURES, BENIGN FAMILIAL INFANTILE, 3
Organism: Homo sapiens
Source: DisGeNet, disease

Members (2):
1. KCNQ2, SCN2A